Pathway figure: Variants of the Coagulation and Inflammation Genes Are Replicably Associated with Myocardial Infarction and Epistatically Interact in Russians
Paper: Variants of the Coagulation and Inflammation Genes Are Replicably Associated with Myocardial Infarction and Epistatically Interact in Russians. Rosa M. Barsova, et al. PLoS One. 2015;10(12):e0144190. PMC4675542, Fig 2
Possible Homo sapiens genes, matched automatically to the figure's text: PTGS2, PTPN2, MPO, IFNG, PTGS1, PTPN6, IDO1, PTGIS, IFNGR2, IFNGR1, IRF1, PRKCD

Caption: Possible physical interactions (pink), co-expression (violet), pathway (blue), genetic interactions (green), and shared protein domains (yellow) are shown. IDO1 –indoleamine 2,3–dioxygenase 1; IFNG–interferon gamma; IFNGR1 –interferon gamma receptor 1; IFNGR2 –interferon gamma receptor 2; IRF1 –interferon regulatory factor 1; MPO–myeloperoxidase; PTGIS–prostaglandin I2 (prostacyclin) synthase; PRKCD–protein kinase C delta; PTGS1 –prostaglandin–endoperoxide synthase 1; PTGS2 –prostaglandin–endoperoxide synthase 2; PTPN2 –protein tyrosine phosphatase, non–receptor type 2; PTPN6 –protein tyrosine phosphatase, non–receptor type 6.
